Pathway figure: Saussurea involucrata (Snow Lotus) ICE1 and ICE2 Orthologues Involved in Regulating Cold Stress Tolerance in Transgenic Arabidopsis
Paper: Saussurea involucrata (Snow Lotus) ICE1 and ICE2 Orthologues Involved in Regulating Cold Stress Tolerance in Transgenic Arabidopsis. Chia-Ling Wu, et al. Int J Mol Sci. 2021 Oct;22(19):10850. PMC8509503, F12

Caption: The hypothetical model of SiICE1 and SiICE2 involved in the ICE-CBF-COR transcriptional regulatory network in response to cold/ freezing tolerance. Solid and dotted arrows show the direct and indirect links, respectively. Elliptical objects indicate the functional proteins acting as the transcription factors that control the stress-inducible gene expression. Cis-acting elements in the promoter region that are involved in the stress-responsive transcription are shown in gray boxes. The right panel represents the ICE-CBF-COR controlling pathway in response to cold stress.
